SFRP1 Negatively Modulates Pyroptosis of Fibroblast‐Like Synoviocytes in Rheumatoid Arthritis: A Review
SFRP1 Negatively Modulates Pyroptosis of Fibroblast‐Like Synoviocytes in Rheumatoid Arthritis: A Review. Ping Jiang, et al. Front Immunol. 2022;13:903475. PMC9251540, F1

Effect of SFRP1 on Wnt/β-catenin signaling pathway. Wnt proteins (Wnt3a and Wnt10a) bind to FZD proteins located on the cell membrane to form a Wnt-FZD complex, which further binds to low-density lipoprotein receptor-related protein (LRP) 5/6 co-receptors, resulting in its cytoplasmic tail phosphorylation. When the pathway is not activated, β-catenin binds to the “destruction complex” composed of APC, GSK-3β, CK1α and Axin to promote its ubiquitin degradation. Once this pathway is activated, Axin dissociates from the destruction complex and binds to the phosphorylation site in the cytoplasmic tail of LRP. With the repositioning of Axin on LRP, the β-catenin released by the destruction complex is transported to the nucleus in the form of phosphorylation and binds to transcription factors, especially TCF and LEF, thereby regulating gene transcription and expression of related target genes. SFRP1 binds Wnt ligands through its CRD, thus preventing it from binding to FZD receptors, eliminating the accumulation of β-catenin and blocking the expression of downstream genes.

Text mining of the figure suggests these Homo sapiens genes: LRP6, LRP5, AR, APC, CTNNB1, CCND1, RUNX2, SMAD2, FGF2, SFRP1, WNT10A, GSK3B
